Pathway figure: NLRP3 inflammasome in digestive diseases: From mechanism to therapy
Paper: NLRP3 inflammasome in digestive diseases: From mechanism to therapy. Rui Qiang, et al. Front Immunol. 2022;13:978190. PMC9644028, F3

Caption: Molecular mechanism of small-molecule chemical drugs, biologics, and phytochemicals treat digestive diseases by inhibiting different steps in the NLRP3 inflammasome signaling pathway. Black font represents small-molecule drugs. Orange font represents phytochemicals. Green font represents biologics. By Figdraw.
